Ndfip1 (MGI:MGI:1929601)
Organism: Mus musculus
Type: Gene Ontology causal activity model

Annotated activities:
- Ndfip1 has WW domain binding [physical interaction: PMID 11748237]
- Ndfip1 has WW domain binding; input Nedd4 [physical interaction: PMID 11748237]
- Ndfip1 has WW domain binding; input Itch [physical interaction: PMID 11748237]
- Ndfip1 acts causally upstream of or within negative regulation of inflammatory response [mutant phenotype: PMID 17137798]
- Ndfip1 acts causally upstream of or within positive regulation of protein catabolic process [mutant phenotype: PMID 17137798]
- Ndfip1 acts causally upstream of or within negative regulation of type 2 immune response [mutant phenotype: PMID 17137798]
- Ndfip1 acts causally upstream of or within negative regulation of isotype switching to IgE isotypes [mutant phenotype: PMID 17137798]
- Ndfip1 acts causally upstream of or within regulation of isotype switching to IgG isotypes [mutant phenotype: PMID 17137798]
- Ndfip1 acts causally upstream of or within negative regulation of interleukin-4 production [mutant phenotype: PMID 17137798]
- Ndfip1 acts causally upstream of or within regulation of lymphocyte differentiation (occurs in spleen) [mutant phenotype: PMID 17137798]
- Ndfip1 acts causally upstream of or within regulation of myeloid leukocyte differentiation (occurs in bone marrow) [mutant phenotype: PMID 17137798]
- Ndfip1 acts causally upstream of or within negative regulation of T cell proliferation [mutant phenotype: PMID 17137798]
- Ndfip1 has protein binding; input Itch; occurs in T cell [physical interaction: PMID 17137798]
- Ndfip1 has protein binding; input Nedd4 [physical interaction: PMID 11042109]
Other statements:
- Ndfip1 (located in Golgi apparatus (part of neuroblast (sensu Vertebrata))) [direct assay: PMID 11748237]
- Ndfip1 (located in Golgi membrane) [curator inference: PMID 11748237]
- Ndfip1 (located in cell cortex (part of T cell)) [direct assay: PMID 17137798]
- Ndfip1 (located in membrane) [match to sequence model: PMID 11748237]